Glycolysis/Gluconeogenesis in Blattabacterium cuenoti
Subsystem of González-Domenech2012_MetabolicNetwork_iCG230 (BioModels MODEL1110130001), a genome-scale metabolic model of Blattabacterium cuenoti. It holds 9 reactions and 11 genes.

reaction | equation | compartment | EC | gene rule | PMID
ENO: enolase | D-Glycerate 2-phosphate_C3H4O7P <-> H2O_H2O + Phosphoenolpyruvate_C3H2O6P | cytosol | 4.2.1.11 | BPLAN_372 | 19880743
FBP: fructose-bisphosphatase | D-Fructose 1,6-bisphosphate_C6H10O12P2 + H2O_H2O -> D-Fructose 6-phosphate_C6H11O9P + Phosphate_HO4P | cytosol | 3.1.3.11 | BPLAN_130 | 19880743
GAPD: glyceraldehyde-3-phosphate dehydrogenase | Glyceraldehyde 3-phosphate_C3H5O6P + Nicotinamide adenine dinucleotide_C21H26N7O14P2 + Phosphate_HO4P <-> 3-Phospho-D-glyceroyl phosphate_C3H4O10P2 + H+_H + Nicotinamide adenine dinucleotide - reduced_C21H27N7O14P2 | cytosol | 1.2.1.12 | BPLAN_590 | 19880743
PGK: phosphoglycerate kinase | 3-Phospho-D-glycerate + ATP_C10H12N5O13P3 <-> 3-Phospho-D-glyceroyl phosphate_C3H4O10P2 + ADP_C10H12N5O10P2 | cytosol | 2.7.2.3 | BPLAN_346 | 19880743
FBAa: fructose-bisphosphate aldolaseA | D-Fructose 1,6-bisphosphate_C6H10O12P2 <-> Dihydroxyacetone phosphate_C3H5O6P + Glyceraldehyde 3-phosphate_C3H5O6P | cytosol | 4.1.2.13 | BPLAN_163 | 19880743
FBAb: fructose-bisphosphate aldolaseB | D-Fructose 1-phosphate_C6H11O9P <-> Dihydroxyacetone phosphate_C3H5O6P + D-Glyceraldehyde_C3H6O3 | cytosol | 4.1.2.13 | BPLAN_163 | 19880743
TPI: triose-phosphate isomerase | Dihydroxyacetone phosphate_C3H5O6P <-> Glyceraldehyde 3-phosphate_C3H5O6P | cytosol | 5.3.1.1 | BPLAN_531 | 19880743
PDH: pyruvate dehydrogenase | Coenzyme A_C21H32N7O16P3S + Nicotinamide adenine dinucleotide_C21H26N7O14P2 + Pyruvate_C3H3O3 -> Acetyl-CoA_C23H34N7O17P3S + CO2_CO2 + Nicotinamide adenine dinucleotide - reduced_C21H27N7O14P2 | cytosol | 1.2.1, 1.2.1.51, 1.2.4.1 | (BPLAN_536) and (BPLAN_537) and (BPLAN_486) and (BPLAN_194) | 19880743
PGM: phosphoglycerate mutase | D-Glycerate 2-phosphate_C3H4O7P <-> 3-Phospho-D-glycerate | cytosol | 5.4.2.1 | BPLAN_405 | 19880743

Genes: BPLAN_372, BPLAN_163, BPLAN_130, BPLAN_590, BPLAN_536, BPLAN_537, BPLAN_486, BPLAN_194, BPLAN_346, BPLAN_405, BPLAN_531